DAXX contributes to aging-related processes by regulating genome stability, telomere maintenance, oxidative stress, and inflammatory signaling
DAXX in Metabolic, Aging, and Immune Regulation: Recent Insights. Jie Zhou, et al. Cells. 2026 Mar;15(5). PMC12984578, F4

DAXX contributes to aging-related processes by regulating genome stability, telomere maintenance, oxidative stress, and inflammatory signaling. In the nucleus, DAXX associates with PML nuclear bodies and cooperates with ATRX to facilitate H3.3 deposition during DNA damage response and repair. At telomeres, the DAXX–ATRX complex restrains aberrant alternative lengthening of telomeres by limiting TERRA expression. Under oxidative stress, DAXX enhances antioxidant defense through activation of the p62–Nrf2 pathway. DAXX also suppresses aging-associated inflammatory signaling by modulating NF-κB activity and limiting IL-6 transcription. Black arrows indicate the direction of the proposed pathway/relationship. Red T-bars denote inhibitory effects. ↑ and ↓ indicate increased and decreased levels, respectively. Background colors separate functional modules and are for visualization only

Automatic matches of the figure's words to Homo sapiens gene names (unchecked): PML, ATRX, DAXX, HDAC1, RELA, RELB
